Causal activity model. Organism: Homo sapiens.

1. chemokine activity, enabled by CCL2 [PMID 9792674]
   input: CCR2 [PMID 35570218]
   occurs in: extracellular region [PMID 10942204]
   part of: chemokine-mediated signaling pathway [PMID 9792674]
   directly positively regulates (+) step 2 (CCR2 C-C chemokine receptor activity) [PMID 9792674]
2. C-C chemokine receptor activity, enabled by CCR2 [PMID 35570218]
   input: GNAI1 [PMID 35570218]
   occurs in: plasma membrane [PMID 18587271]
   part of: chemokine-mediated signaling pathway [PMID 9182688]
   directly positively regulates (+) step 3 (GNAI1 GTPase activity) [PMID 35570218]
3. GTPase activity, enabled by GNAI1 [PMID 8774883]
   occurs in: cytoplasmic side of plasma membrane [PMID 17635935]
   part of: chemokine-mediated signaling pathway [PMID 35570218]

Gene products: CCL2, CCR2, GNAI1

Model: CCL2-CCR2 signaling via GNAI1 (Human)